Compound: Nonaketamide monocyclic intermediate
KEGG compound C18293

[Properties]
* Formula: C19H18NO8SR

[Reactions]
* C-9 Reduced nonaketamide <=> Nonaketamide monocyclic intermediate + 2 H2O (R09187, EC 4.2.1.-)
* Nonaketamide monocyclic intermediate <=> Nonaketamide tricyclic intermediate (R09188)

[Pathways]
* Tetracycline biosynthesis (map00253)
* Biosynthesis of type II polyketide backbone (map01056)
* Biosynthesis of type II polyketide products (map01057)
* Metabolic pathways (map01100)
* Biosynthesis of secondary metabolites (map01110)

[Modules]
* Type II polyketide backbone biosynthesis, acyl-CoA + malonyl-CoA => polyketide (M00778)

[Comment]
* Generic compound in reaction hierarchy

[Cross-references]
* PubChem: 103061475
